# Lysine decarboxylase, inducible (cadA, b4131, UniProt P0A9H3); also called LDC

Organism: Escherichia coli K-12 MG1655
EC: 4.1.1.18
Location: Cytoplasm (Probable)
General function: Involved in carboxy-lyase activity
Specific function: Appears to play a role in pH homeostasis by consuming protons and neutralizing the acidic by-products of carbohydrate fermentation

## Reactions
L-Lysine => Cadaverine (PW_R002535)

## Metabolites
Cadaverine; Carbon dioxide; Hydrogen ion; L-Lysine

## Gene Ontology
Component: cell part; cytoplasm; intracellular part
Function: binding; carbon-carbon lyase activity; carboxy-lyase activity; catalytic activity; cofactor binding; lyase activity; pyridoxal phosphate binding
Process: cellular amino acid and derivative metabolic process; cellular amino acid metabolic process; cellular metabolic process; metabolic process

## References
PMID 2527331, PMID 9278503, PMID 7610040, PMID 16738553, PMID 1556085, PMID 4204273, PMID 16301313, PMID 1370290